A biochemical reaction

Equation:
Phenylpyruvate + Acetyl-CoA + H2O <=> 2-Benzylmalic acid + CoA

Compounds:
H2O (C00001, H2O)
CoA (C00010, C21H36N7O16P3S)
Acetyl-CoA (C00024, C23H38N7O17P3S)
Phenylpyruvate (C00166, C9H8O3)
2-Benzylmalic acid (C20653, C11H12O5)

Substrate-product pairs:
CoA / Acetyl-CoA (RC00004)
Phenylpyruvate / 2-Benzylmalic acid (RC00067)

Pathways:
Phenylalanine, tyrosine and tryptophan biosynthesis (map00400)
Metabolic pathways (map01100)
2-Oxocarboxylic acid metabolism (map01210)

This reaction is acetyl-CoA:phenylpyruvate C-acetyltransferase (thioester-hydrolysing, carboxymethyl-forming).
KEGG reaction R10500

Enzymes:
(EC 2.3.3.-)

Orthologs:
benzylmalate synthase (hphA, K17748)
